RUVBL1-RUVBL2-TERT complex
Homo sapiens, CORUM

Pontin and reptin serve to assemble or remodel a telomerase complex containing TERT. The low catalytic activity of purified Pontin-Reptin-TERT complexes suggest that they may represent a pre-telomerase complex that requires additional factors or remodeling for conversion to a mature telomerase complex. Association of TERT with pontin and reptin is cell cycle dependent, appearing in S phase and diminishing in G2, M and G1 phases.

Synonyms: Pontin-Reptin-TERT complex
Functions: ATP hydrolysis activity; telomerase holoenzyme complex assembly
Cell line: HeLa cells
Purification: anti tag coimmunoprecipitation
Reference: PMID 18358808

Subunits (3):
- RUVBL1 (RuvB like AAA ATPase 1): RuvB-like 1
- RUVBL2 (RuvB like AAA ATPase 2): RuvB-like 2
- TERT (telomerase reverse transcriptase): Telomerase reverse transcriptase
